A lipid-related gene of Rattus norvegicus (LIPID MAPS Proteome Database).

KEGG pathways: Metabolic pathways; N-Glycan biosynthesis; N-glycan precursor biosynthesis
Reactome pathways: Asparagine N-linked glycosylation; Biosynthesis of the N-glycan precursor (dolichol lipid-linked oligosaccharide, LLO) and transfer to a nascent protein; Metabolism of proteins; Post-translational protein modification
GO process: biosynthetic process (IEA)
Domains: Glycosyl transferase, family 1

Name of this entry: Alg11, ALG11, alpha-1,2-mannosyltransferase (Rattus norvegicus).